Relations of Homo sapiens 14-demethyllanosterol in Recon X, through Pathway Commons
The pairs below are inferred automatically from reactions and complexes. Any citations are for those, not for the pair itself.

14-demethyllanosterol is produced from 4,4-dimethyl-5alpha-cholesta-8,14,24-trien-3beta-ol [PMID 7946524, 9878250, 11969204, 12618959, 16784888]; 4a-Carboxy-4b-methyl-5a-cholesta-8,24-dien-3b-ol [PMID 6299366, 7430141, 14653780].
14-demethyllanosterol is used to produce 4,4-dimethyl-5alpha-cholesta-8,14,24-trien-3beta-ol [PMID 7946524, 11969204]; 4a-Carboxy-4b-methyl-5a-cholesta-8,24-dien-3b-ol [PMID 6299366, 7430141, 14653780].